A KEGG ortholog group

## Pathways
  Cytokine-cytokine receptor interaction (map04060)
  PI3K-Akt signaling pathway (map04151)
  Necroptosis (map04217)
  Toll-like receptor signaling pathway (map04620)
  NOD-like receptor signaling pathway (map04621)
  RIG-I-like receptor signaling pathway (map04622)
  Cytosolic DNA-sensing pathway (map04623)
  JAK-STAT signaling pathway (map04630)
  Natural killer cell mediated cytotoxicity (map04650)
  Alcoholic liver disease (map04936)
  Tuberculosis (map05152)
  Hepatitis C (map05160)
  Hepatitis B (map05161)
  Measles (map05162)
  Human cytomegalovirus infection (map05163)
  Influenza A (map05164)
  Human papillomavirus infection (map05165)
  Kaposi sarcoma-associated herpesvirus infection (map05167)
  Herpes simplex virus 1 infection (map05168)
  Epstein-Barr virus infection (map05169)
  Human immunodeficiency virus 1 infection (map05170)
  Coronavirus disease - COVID-19 (map05171)
  Pathways in cancer (map05200)
  Autoimmune thyroid disease (map05320)
  Lipid and atherosclerosis (map05417)

## Functional classification
  KEGG Orthology (KO) > Brite Hierarchies > Protein families: signaling and cellular processes > Cytokines and neuropeptides
  Cytokines and neuropeptides > Cytokines > Interferons

The ortholog described above: interferon alpha
KEGG ortholog K05414
Symbol: IFNA

## Genes in model organisms
  Homo sapiens (human): IFNA1, IFNA2, IFNA4, IFNA5, IFNA6, IFNA7, IFNA8, IFNA10, IFNA13, IFNA14, IFNA16, IFNA17, IFNA21
  Mus musculus (house mouse): Ifna1, Ifna11, Ifna2, Ifna4, Ifna5, Ifna6, Ifna7, Ifna9, Ifnab, Ifna13, Ifna16, Ifna15, Ifna12, Ifna14
  Rattus norvegicus (rat): Ifna4l1, 100912314, 100912356, 134487075, 134487076, 134487077, Ifna4, Ifna5, Ifna2, Ifna16l1, Ifna1l1, Ifna4l2, Ifna1
  Danio rerio (zebrafish): ifnphi3, ifnphi1

## Cross-references
  GO: 0005132

## References
  Mantei N et al. The nucleotide sequence of a cloned human leukocyte interferon cDNA. Gene 10:1-10 (1980) PMID:6157600
